D-xylose degradation I

Organisms with evidence: Escherichia coli str. K-12 substr. MG1655, Heyndrickxia coagulans 36D1, Bos taurus, Aspergillus niger, Klebsiella aerogenes, Escherichia coli C, Pseudomonas fluorescens
Source: MetaCyc

Identifier: XYLCAT-PWY
Synonyms: D-xylose catabolism
Pathway class: D-xylose Degradation
Part of: superpathway of pentose and pentitol degradation; superpathway of glucose and xylose degradation
Linked pathways: D-xylulose 5-phosphate -> pentose phosphate pathway (non-oxidative branch) I
Expected taxonomic range: Fungi; Bacteria

Reaction steps:
1. α-D-xylopyranose <=> α-D-xylulofuranose (EC 5.3.1.5; XYLISOM-RXN)
   enzyme: xylose isomerase [Escherichia coli], encoded by xylA (b3565); cofactors: Mg2+, Mn2+; activated by Co2+; located in cytosol
   enzyme: xylose isomerase [Heyndrickxia coagulans 36D1], encoded by xylA (G2TH70)
2. D-xylulose + ATP => H+ + D-xylulose 5-phosphate + ADP (EC 2.7.1.17; XYLULOKIN-RXN)
   enzyme: xyulokinase, gene not recorded
   enzyme: xylulokinase [Escherichia coli], encoded by xylB (b3564); cofactors: Mg2+; inhibited by adenylyl-imidodiphosphate (competitive), 5-fluoro-xylulose (competitive); located in cytosol
   enzyme: xylulose kinase, gene not recorded
   enzyme: D-xyulokinase, gene not recorded
   enzyme: D-xylulokinase, gene not recorded
   enzyme: D-xylulokinase [Bos taurus], encoded by XYLB (Q3SYZ6); inhibited by cyclic-AMP (competitive), AMP (competitive), ADP (competitive)
   enzyme: D-xylulose kinase [Aspergillus niger], encoded by xkiA (Q8X167); inhibited by AMP, ADP
   enzyme: D-xyulokinase [Enterobacter aerogenes], encoded by dalK
   enzyme: D-xyulokinase [Escherichia coli], encoded by atlB
   enzyme: D-xyulokinase [Pseudomonas fluorescens], encoded by mtlY

Genes (7): xylA, xylB, XYLB, xkiA, dalK, atlB, mtlY
